Kinetic measurements of one enzymatic reaction
Rattus norvegicus: leukotriene-B4 20-monooxygenase (EC 1.14.14.94), Cyp4f3 (Q3MID2). Source: Biochemical Characterization of Hepatic Microsomal Leukotriene B4 Hydroxylases (PMID 3027095).
  - forward direction; tissue liver; pH 7.5, 37 °C; Vmax 3.117e-10 mol s^-1 g^-1, Km(NADPH) 5.74e-05 M

Reaction: H+ + NADPH + O2 + Leukotriene B4 <-> H2O + NADP+ + 19-OH-Leukotriene B4 (SABIO-RK)